Reaction: 8 Photon (451 to 526 nm, blue/green) + 5 Rhodopsin = 5 Bathorhodopsin
Not balanced or not checked.

The same reaction in each source database:
- BiGG: Bathorhodopsin = 1.6 Photon (451 to 526 nm, blue/green) + Rhodopsin

Names: Rhodopsin photoisomerase (spontaneous, light-requiring)

Source identifiers: BiGG RHODOPSINI
MetaNetX MNXR104028
